Desvenlafaxine Succinate
organism not stated, Comparative Toxicogenomics Database, MeSH D000069468

Interactions in context:
- CYP2D6 protein results in increased abundance of Desvenlafaxine Succinate (PMID 21840145)
- [CYP2D6 protein results in increased metabolism of Venlafaxine Hydrochloride] which results in increased abundance of Desvenlafaxine Succinate (PMID 21840145)
- [[CYP2D6 protein results in increased metabolism of Venlafaxine Hydrochloride] which results in increased abundance of Desvenlafaxine Succinate] which results in increased abundance of N,O-didesmethylvenlafaxine (PMID 21840145)
